MNXR156583: Lipopolysaccharide with a long O-antigenconsisting of 15 repeat unitsgroup O:8 export

Reaction: Extracellular lipopolysaccharide group O:8 with a long O antigen polysaccharide (MNXM1092203) [side 1] = Extracellular lipopolysaccharide group O:8 with a long O antigen polysaccharide (MNXM1092203) [side 2]
Mass and charge balanced. Transport between compartments.
Compounds:
- Extracellular lipopolysaccharide group O:8 with a long O antigen polysaccharide (MNXM1092203; biggM:LPS8__L)

The same reaction in each source database:
- BiGG EX_LPS8__L_e (Lipopolysaccharide with a long O-antigenconsisting of 15 repeat unitsgroup O:8 export): Extracellular lipopolysaccharide group O:8 with a long O antigen polysaccharide [model boundary] = Extracellular lipopolysaccharide group O:8 with a long O antigen polysaccharide [extracellular]
- BiGG LPS8TL (Lipopolysaccharide with long O-antigen consisting of 25 repeat units group O:8 lpt translocase via ATP binding cassette): Extracellular lipopolysaccharide group O:8 with a long O antigen polysaccharide [extracellular] = Extracellular lipopolysaccharide group O:8 with a long O antigen polysaccharide [periplasm]
